TRNA modification in Citrifermentans bemidjiense (strain ATCC BAA-1014 / DSM 16622 / JCM 12645 / Bem) (Geobacter bemidjiensis)

Class: tRNA modification

Member: tRNA-cytidine(32) 2-sulfurtransferase, gene ttcA (Gbem_0615), UniProt B5ED57, EC 2.8.1.-
  cytidine(32) in tRNA + S-sulfanyl-L-cysteinyl-[cysteine desulfurase] + AH2 + ATP => 2-thiocytidine(32) in tRNA + L-cysteinyl-[cysteine desulfurase] + A + AMP + diphosphate + H(+) [RHEA:57048]
  Cofactors: Mg(2+), [4Fe-4S] cluster
  Location: Cytoplasm
  Function: Catalyzes the ATP-dependent 2-thiolation of cytidine in position 32 of tRNA, to form 2-thiocytidine (s(2)C32). The sulfur atoms are provided by the cysteine/cysteine desulfurase (IscS) system.
  Evidence for the pathway: by sequence model
